Camp: innate immunity interactions
Curated in InnateDB. Organism: Mus musculus.

Camp interacts with Cebpd (physical association; Camp dna). chromatin immunoprecipitation array, macrophage, bone marrow, PMID 19270711